MIBiG BGC0002758: Azanidulone, Anhydrosepedonin, Antibiotic C, Tripyrnidone and 1 more

Organism: Aspergillus nidulans FGSC A4 (NCBI taxon 227321)
Biosynthetic class: PKS, Type I (cyclases DbaI)
Locus: BN001302.1, positions 162823-193481. Evidence linking the locus to the compound: Knock-out studies [doi:10.1128/AEM.01808-12, doi:10.3389/ffunb.2021.777474]
Annotation: completeness partial, quality high, entry pending.

Compounds
- Azanidulone: also called 8(7H)-Dione, (7S)-7-Hydroxy-3, 7-Dimethyl-6H-2-Benzopyran-6; C11H10O4, 206.0579 Da; class Polycyclic polyketide; SMILES CC1=CC(C2=CO1)=CC([C@@](C)(C2=O)O)=O; structure evidence: NMR [doi:10.3389/ffunb.2021.777474]; Mass spectrometry [doi:10.3389/ffunb.2021.777474]
- Anhydrosepedonin: C11H10O4, 206.0579 Da; SMILES OC1=CC(C(O)=CC2=C1COC(C)=C2)=O; bioactivity: antibacterial; structure evidence: NMR [doi:10.3389/ffunb.2021.777474]; Mass spectrometry [doi:10.3389/ffunb.2021.777474]
- Antibiotic C: C11H10O5, 222.0528 Da; SMILES OC1=C2C(C=C(C)OC2)=CC(O)=C(O)C1=O; bioactivity: antibacterial, cytotoxic; structure evidence: NMR [doi:10.3389/ffunb.2021.777474]; Mass spectrometry [doi:10.3389/ffunb.2021.777474]
- Tripyrnidone: C17H16O7, 332.0896 Da; SMILES CC1=CC(O2)=C(C(O1)=O)C=C(C2(O)[C@]3(O)C)C(CC(C)=O)=CC3=O; structure evidence: NMR [doi:10.3389/ffunb.2021.777474]
- DHMBA: C11H12O4, 208.0736 Da; SMILES [H]C(C1=C(CC(C)=O)C=C(O)C(C)=C1O)=O; bioactivity: antibacterial; structure evidence: Mass spectrometry [doi:10.3389/ffunb.2021.777474]

Genes, in cluster order
- ANIA_07893 (CBF73471.1): conserved hypothetical protein. predicted role: biosynthetic, additional; domains 2OG-FeII_Oxy
- ANIA_07894 (CBF73473.1): conserved hypothetical protein
- ANIA_07895 (CBF73475.1): Zinc-binding alcohol dehydrogenase domain-containing protein cipB (EC 1.-.-.-)(Concanamycin-induced protein B) [Source:UniProtKB/Swiss-Prot;Acc:Q5AUY5]. predicted role: biosynthetic, additional; domain order PKS_ER
- ANIA_11583 (CBF73477.1): hypothetical protein
- ANIA_07896 (CBF73479.1): Putative Zn(II)2Cys6 transcription factor (Eurofung)
- ANIA_07897 (CBF73480.1): FAD binding domain protein (AFU_orthologue; AFUA_6G00660). predicted role: other
- ANIA_11584 (CBF73482.1): hypothetical protein
- ANIA_07898 (CBF73484.1): conserved hypothetical protein. predicted role: transport
- ANIA_07899 (CBF73486.1): conserved hypothetical protein
- ANIA_07900 (CBF73488.1): conserved hypothetical protein. predicted role: biosynthetic, additional; domains Pyr_redox_2, DAO
- ANIA_07901 (CBF73490.1): C6 transcription factor, putative (AFU_orthologue; AFUA_4G00710)
- ANIA_07902 (CBF73492.1): conserved hypothetical protein. predicted role: other
- ANIA_07903 (CBF73494.1): hypothetical protein similar to polyketide synthase (Broad). predicted role: biosynthetic, additional; domain order PKS_KS(Iterative-KS)

References: doi:10.1128/AEM.01808-12, doi:10.3389/ffunb.2021.777474, doi:10.1128/aem.01808-12